Automatic matches of the figure's words to Homo sapiens gene names (unchecked): MTOR, RHEB, MLST8, TSC2, TSC1, PPM1K, C3, C5

Caption: Molecular mechanisms of amino acid trafficking. Amino acids, especially BCAAs, enter the cell via their respective transporters. Once in the cell, depending on metabolic need, they can be metabolized for energy or used for other biochemical processes like protein synthesis. If needed for energy, the enzyme BCAT metabolizes the BCAA into branched-chain keto acids, which undergo a series of catabolic reactions to produce C3 and C5 CoAs by BCKDH. The C3/5 CoAs are then converted to either acetyl CoA or Succinyl CoA and can enter the TCA cycle. BCKDH is regulated by phosphorylation/dephosphorylation by the kinase BDK and the phosphatase PPM1K, respectively. Phosphorylation of BCKDH by BDK inhibits BCKDH activity while dephosphorylation by PPM1K activates BCKDH and increases generation of BCAA-derived CoAs for energy production. The activation of the BCAT/BCKDH pathway pulls amino acids away from the associated mTORC1 complexes and inhibits protein synthesis. If BDK is able to phosphorylate BCKDH, or PPM1K is inhibited, amino acids would be available to active mTORC1 and initiate protein translation. AMPK can regulate BCAA metabolism by increasing PPM1K and lowering BDK expression, which will activate BCKDH and increase BCAA flux to the TCA cycle. AMPK can simultaneously block mTORC1 signaling through activation of TSC1/2 or direct inhibition of mTOR and raptor.
Paper: Amino Acid Trafficking and Skeletal Muscle Protein Synthesis: A Case of Supply and Demand. James P. White. Front Cell Dev Biol. 2021;9:656604. PMC8201612, F4
Pathway figure: Amino Acid Trafficking and Skeletal Muscle Protein Synthesis: A Case of Supply and Demand
